3-oxo-lignoceroyl-ACPs (cpd22079) in ModelSEED biochemistry

formula C38H70N3O10PR2S, charge 0; SMILES *[NH2+][C@@H](COP(=O)([O-])OCC(C)(C)[C@@H](O)C(=O)NCCC(=O)NCCSC(=O)CC(=O)CCCCCCCCCCCCCCCCCCCCC)C(*)=O

Synonyms: a 3-oxo-lignoceroyl-[acp]; a 3-oxolignoceroyl-[acp]; a 3-oxolignoceroyl-[acyl-carrier-protein]; a 3-oxotetracosanoyl-[acp]

MetaCyc 3-oxo-lignoceroyl-ACPs

Formed in:
- H+ + Malonyl-CoA + Behenoyl-ACPs <=> CoA + CO2 + 3-oxo-lignoceroyl-ACPs (rxn26670, EC 2.3.1.-)
Consumed in:
- NADPH + H+ + 3-oxo-lignoceroyl-ACPs <=> NADP + R-3-hydroxylignoceroyl-ACPs (rxn26671, EC 2.3.1.-)